Regulation of melanocyte differentiation enabled by ap3d1 Drer
Organism: Danio rerio
Type: Gene Ontology causal activity model
Gene products: ap3d1

Activities:
1. activity of ap3d1 [mutant phenotype: PMID 35816398]
   is causally upstream of or within regulation of melanocyte differentiation [mutant phenotype: PMID 35816398]

2. activity of ap3d1 [mutant phenotype: PMID 35816398]
   is causally upstream of or within negative regulation of autophagy [mutant phenotype: PMID 35816398]
Other statements:
- ap3d1
- molecular_function
- regulation of melanocyte differentiation